Organism: Pseudoalteromonas translucida (strain TAC 125)

Member: Bifunctional protein GlmU, gene glmU (PSHAa3006), UniProt Q3IK30, EC 2.7.7.23, 2.3.1.157
  alpha-D-glucosamine 1-phosphate + acetyl-CoA = N-acetyl-alpha-D-glucosamine 1-phosphate + CoA + H(+) [RHEA:13725]
  N-acetyl-alpha-D-glucosamine 1-phosphate + UTP + H(+) = UDP-N-acetyl-alpha-D-glucosamine + diphosphate [RHEA:13509]
  Cofactors: Mg(2+)
  Location: Cytoplasm
  Function: Catalyzes the last two sequential reactions in the de novo biosynthetic pathway for UDP-N-acetylglucosamine (UDP-GlcNAc). The C-terminal domain catalyzes the transfer of acetyl group from acetyl coenzyme A to glucosamine-1-phosphate (GlcN-1-P) to produce N-acetylglucosamine-1-phosphate (GlcNAc-1-P), which is converted into UDP-GlcNAc by the transfer of uridine 5-monophosphate (from uridine 5-triphosphate), a reaction catalyzed by the N-terminal domain.
  Evidence for the pathway: by sequence model
Member: Lipid-A-disaccharide synthase, gene lpxB (PSHAa2017), UniProt Q3IIW8, EC 2.4.1.182
  a lipid X + a UDP-2-N,3-O-bis[(3R)-3-hydroxyacyl]-alpha-D-glucosamine = a lipid A disaccharide + UDP + H(+) [RHEA:67828]
  Function: Condensation of UDP-2,3-diacylglucosamine and 2,3-diacylglucosamine-1-phosphate to form lipid A disaccharide, a precursor of lipid A, a phosphorylated glycolipid that anchors the lipopolysaccharide to the outer membrane of the cell.
  Evidence for the pathway: by sequence model
Member: UDP-3-O-acylglucosamine N-acyltransferase, gene lpxD (PSHAa2026), UniProt Q3IIY4, EC 2.3.1.191
  a UDP-3-O-[(3R)-3-hydroxyacyl]-alpha-D-glucosamine + a (3R)-hydroxyacyl-[ACP] = a UDP-2-N,3-O-bis[(3R)-3-hydroxyacyl]-alpha-D-glucosamine + holo-[ACP] + H(+) [RHEA:53836]
  Evidence for the pathway: by sequence model

Pathway: LPS lipid A biosynthesis (bacterial outer membrane biogenesis) in Pseudoalteromonas translucida (strain TAC 125).
